Pathway figure: Antigen processing through MHC I molecules
Paper: Major Histocompatibility Complex I Expression by Motor Neurons and Its Implication in Amyotrophic Lateral Sclerosis. Giovanni Nardo, et al. Front Neurol. 2016;7:89. PMC4904147, Figure 1
Text mining of the figure suggests these Homo sapiens genes: TAP1, TAP2, B2M, TSN

Caption: Antigen processing through MHC I molecules. MHCI is a tripartite complex that is composed of a non-covalent association of heavy chain (blue) with β2m (red). The third component is represented by a short peptide of 8–10 aa (orange), which is processed by the proteasome and translocated to the endoplasmic reticulum (ER) lumen through Tap protein (TAP1; TAP2; yellow) where it is loaded onto the MHC complex through the tapasin (Tsn; yellow). After loading, MHCI dissociates from TAP/Tsn and traffics to the cell surface along the secretory pathway, where it is monitored by cytotoxic CD8+ T cells. Normally, the exposure of a self-peptide on the cell membrane avoids the activation of an immune response. Conversely, the exposure of a non-self-peptide (red) induces the activation of an immune response by CD8+ T cells with induction of the immunoproteaseome in which three catalytic proteasome β subunits are replaced by three immunosubunits (Lmp7, Lmp2, and Lmp10).
